satratoxin G
Rattus norvegicus, Comparative Toxicogenomics Database, MeSH C028268

Satratoxin G results in increased expression of mRNA:
- Bax, Dffb, Eif2ak2, Tp53 (PMID 18535002)

Satratoxin G affects the localization of protein:
- Aifm1 (PMID 18535002)

Satratoxin G results in increased activity of protein:
- Casp3 (PMID 18535002)

Interactions in context:
- EIF2AK2 protein affects the reaction [satratoxin G affects the localization of AIFM1 protein] (PMID 18535002)
- GW 506033X inhibits the reaction [satratoxin G results in increased expression of BAX mRNA] (PMID 18535002)
- aspartyl-glutamyl-valyl-aspartal inhibits the reaction [satratoxin G results in increased activity of CASP3 protein] (PMID 18535002)
- GW 506033X inhibits the reaction [satratoxin G results in increased expression of DFFB mRNA] (PMID 18535002)
- GW 506033X inhibits the reaction [satratoxin G results in increased expression of EIF2AK2 mRNA] (PMID 18535002)
- GW 506033X inhibits the reaction [satratoxin G results in increased expression of TP53 mRNA] (PMID 18535002)

Effects on cell and tissue processes:
- EIF2AK2 protein affects the reaction [satratoxin G results in increased apoptotic process], in PC12 Cells (PMID 18535002)
- GW 506033X inhibits the reaction [satratoxin G results in increased apoptotic process], in PC12 Cells (PMID 18535002)
- satratoxin G results in increased apoptotic process, in PC12 Cells (PMID 18535002)
- satratoxin G results in increased apoptotic process, in PC12 Cells, Neurons (PMID 18535002)
- satratoxin G results in increased cellular response to DNA damage stimulus, in PC12 Cells (PMID 18535002)
- satratoxin G results in increased cellular response to DNA damage stimulus, in PC12 Cells, Neurons (PMID 18535002)
